TBC1D5 (TBC1 domain family, member 5)
Signalling relations curated in SPIKE. Organism: Homo sapiens.

Upstream: MYC inhibits (-) TBC1D5 by transcription regulation. MYC putative target genes [Zeller 2006, PMID 17093053]
Interacts with: PAK2 (IP) [PMID 16713569]; GIT2 (IP) [PMID 16713569]; PIP4P1 (IP) [PMID 16713569]; ATXN1 (IP) [PMID 16713569]; TUB (IP) [PMID 16713569]; SLC35B1 (IP) [PMID 16713569]; AP2M1 (IP) [PMID 16189514, 16713569]; GABARAPL2 (IP) [PMID 16189514, 16713569]; VPS29 (IP) [PMID 16713569]